MNXR114826: S-adenosyl-L-methionine:phenazine-1-carboxylate 5-methyltransferase

Reaction: 5-methyl-phenazine-1-carboxylate + S-adenosyl-L-homocysteine = S-adenosyl-L-methionine + phenazine-1-carboxylate
Mass and charge balanced.
Compounds:
- 5-methyl-phenazine-1-carboxylate (MNXM10328; chebi:62221), C14H10N2O2, charge 0, SMILES C[N+]1=C2C=CC=C(C(=O)[O-])C2=NC2=C1C=CC=C2
- S-adenosyl-L-homocysteine (MNXM1102167; chebi:57856), C14H20N6O5S, charge 0, SMILES NC1=NC=NC2=C1N=CN2[C@@H]1O[C@H](CSCC[C@H]([NH3+])C(=O)[O-])[C@@H](O)[C@H]1O
- S-adenosyl-L-methionine (MNXM1363767; chebi:59789), C15H23N6O5S, charge 1, SMILES C[S+](CC[C@H]([NH3+])C(=O)[O-])C[C@H]1O[C@@H](N2C=NC3=C2N=CN=C3N)[C@H](O)[C@@H]1O
- phenazine-1-carboxylate (MNXM9013; chebi:62248), C13H7N2O2, charge -1, SMILES O=C([O-])C1=C2N=C3C=CC=CC3=NC2=CC=C1
EC numbers: 2.1.1.-; 2.1.1.327 (phenazine-1-carboxylate N-methyltransferase)

The same reaction in each source database:
- KEGG R11533 (S-adenosyl-L-methionine:phenazine-1-carboxylate 5-methyltransferase): S-Adenosyl-L-methionine + Phenazine-1-carboxylate + H+ <=> S-Adenosyl-L-homocysteine + 5-Methylphenazine-1-carboxylate
- MetaCyc RXN-11897: S-adenosyl-L-methionine + phenazine-1-carboxylate => 5-methylphenazine-1-carboxylate + S-adenosyl-L-homocysteine
- Rhea 49112: phenazine-1-carboxylate + S-adenosyl-L-methionine = 5-methyl-phenazine-1-carboxylate + S-adenosyl-L-homocysteine
- ModelSEED rxn22219 (5-methyl-phenazine-1-carboxylate N-methyltransferase; RXN-11897.c): S-Adenosyl-L-methionine + phenazine-1-carboxylic acid = S-Adenosyl-homocysteine + 5-methyl-phenazine-1-carboxylate
